Complex: KLRC1-KLRD1 complex
Species: Homo sapiens
Database: CORUM
Synonyms: CD94-NKG2A complex
Functions: regulation of immune response
Purification: mass spectrometry studies of complexes
Reference: PMID 33415981

Subunits (2):
- KLRD1 (killer cell lectin like receptor D1): Natural killer cells antigen CD94
- KLRC1 (killer cell lectin like receptor C1): NKG2-A/NKG2-B type II integral membrane protein
